Organism: Homo sapiens
Source: CollecTRI2
Regulator class: transcription cofactor
Content: signed links from curated resources and from text mining of abstracts (ExTRI2); counts in brackets are statements of an increase or a decrease

Activated targets (37):
- FLG (filaggrin): ExTRI2; PMID 26563030
- DEFB103B (defensin beta 103B): ExTRI2; PMID 37725983
- MIR378A (microRNA 378a): ExTRI2; PMID 35257359
- CXCL3 (C-X-C motif chemokine ligand 3): ExTRI2; PMID 31622280
- NLRP3 (NLR family pyrin domain containing 3): ExTRI2 (4 up, 0 down); PMID 31918161
- IL10 (interleukin 10): ExTRI2 (6 up, 0 down); PMID 27129283, 23728777, 33542719
- PTX3 (pentraxin 3): ExTRI2; PMID 25552549
- IL19 (interleukin 19): ExTRI2 (3 up, 0 down); PMID 33935453
- IL23A (interleukin 23 subunit alpha): ExTRI2 (2 up, 0 down); PMID 34884312
- NFKB1 (nuclear factor kappa B subunit 1): ExTRI2; PMID 37759710
- AICDA (activation induced cytidine deaminase): ExTRI2 (2 up, 0 down); PMID 25124037
- S100A9 (S100 calcium binding protein A9): ExTRI2; PMID 32035922
- IL1B (interleukin 1 beta): ExTRI2 (4 up, 0 down); PMID 32035922, 31918161
- CTLA4 (cytotoxic T-lymphocyte associated protein 4): ExTRI2; PMID 23728777
- CPT1A (carnitine palmitoyltransferase 1A): ExTRI2; PMID 30962593
- CDKN1A (cyclin dependent kinase inhibitor 1A): ExTRI2; PMID 23781024
- IL17A (interleukin 17A): ExTRI2, SIGNOR (3 up, 0 down); PMID 20383124
- DEFB4B (defensin beta 4B): ExTRI2; PMID 16622025, 34445513
- CSF3 (colony stimulating factor 3): ExTRI2 (2 up, 0 down); PMID 31622280, 21948282
- BCL3 (BCL3 transcription coactivator): ExTRI2 (2 up, 0 down); PMID 24027435
- CCL2 (C-C motif chemokine ligand 2): ExTRI2 (6 up, 0 down); PMID 23547114, 28391993, 27129283
- IFNG (interferon gamma): ExTRI2 (7 up, 1 down); PMID 21224476, 26019294, 20876105, 19707556
- IL6 (interleukin 6): ExTRI2, IntAct (26 up, 1 down); PMID 26226212, 20650996, 18436238, 15241416, 32035922, 20876105, 29934320, 19707556 and 18 more
- CXCL2 (C-X-C motif chemokine ligand 2): ExTRI2; PMID 30926388
- KISS1 (KiSS-1 metastasis suppressor): ExTRI2; PMID 25734516
- CXCL5 (C-X-C motif chemokine ligand 5): ExTRI2; PMID 32035922
- IL12B (interleukin 12B): ExTRI2 (2 up, 0 down); PMID 22131231, 15241416, 21078906
- LCN2 (lipocalin 2): ExTRI2 (24 up, 0 down); PMID 33431705, 16622025, 24948478, 25552549, 20220144, 17447895, 30279516, 27489104 and 8 more
- CCL8 (C-C motif chemokine ligand 8): ExTRI2; PMID 35792833
- ELF3 (E74 like ETS transcription factor 3): ExTRI2; PMID 35792833
- CXCL8 (C-X-C motif chemokine ligand 8): ExTRI2 (3 up, 1 down); PMID 29938836, 27576147, 30926388, 23781024, 26398661
- GBP1 (guanylate binding protein 1): ExTRI2; PMID 24027435
- CSF2 (colony stimulating factor 2): ExTRI2 (4 up, 0 down); PMID 31622280, 22733995, 15241416, 25629767
- IL20 (interleukin 20): ExTRI2 (2 up, 0 down); PMID 33935453
- CXCL6 (C-X-C motif chemokine ligand 6): ExTRI2; PMID 31622280
- STAT1 (signal transducer and activator of transcription 1): ExTRI2; PMID 24027435
- DEFB4A (defensin beta 4A): ExTRI2, TRRUST (9 up, 0 down); PMID 18362142, 29938836, 27576147, 37725983, 35537286, 27117051, 17447895

Repressed targets (9):
- CCL17 (C-C motif chemokine ligand 17): ExTRI2; PMID 15491998
- CD86 (CD86 molecule): ExTRI2; PMID 23728777
- COL1A2 (collagen type I alpha 2 chain): ExTRI2 (0 up, 2 down); PMID 35193410
- FOXP3 (forkhead box P3): ExTRI2; PMID 26163261
- MIR25 (microRNA 25): ExTRI2; PMID 35586071
- RGS4 (regulator of G protein signaling 4): ExTRI2; PMID 24796324
- SELE (selectin E): ExTRI2; PMID 17447895
- STAT3 (signal transducer and activator of transcription 3): ExTRI2 (0 up, 3 down); PMID 19595668
- TNF (tumor necrosis factor): ExTRI2 (0 up, 2 down); PMID 15618216, 17447895

Targets with no sign in the literature, given a positive sign by the database's default rules (6):
- CCL20 (C-C motif chemokine ligand 20): ExTRI2; PMID 29938836, 27576147
- CHI3L1 (chitinase 3 like 1): ExTRI2; PMID 29938836, 27576147
- EGR3 (early growth response 3): ExTRI2; PMID 37725983
- S100A7 (S100 calcium binding protein A7): ExTRI2; PMID 29938836, 27576147, 34445513
- TNFSF11 (TNF superfamily member 11): ExTRI2; PMID 35145063
- VN1R5 (vomeronasal 1 receptor 5 (gene/pseudogene)): ExTRI2; PMID 30012693

Regulator: NFKBIZ (NFKB inhibitor zeta)
